Organism: Chloroflexus aurantiacus (strain ATCC 29366 / DSM 635 / J-10-fl)

Sub-pathway: 5-aminolevulinate from L-glutamyl-tRNA(Glu)
Step 1 of 2: Glutamyl-tRNA reductase, gene hemA (Caur_2593), UniProt A9WIS2, EC 1.2.1.70
  (S)-4-amino-5-oxopentanoate + tRNA(Glu) + NADP(+) = L-glutamyl-tRNA(Glu) + NADPH + H(+) [RHEA:12344]
  Evidence for the pathway: by sequence model
Step 2 of 2: Glutamate-1-semialdehyde 2,1-aminomutase, gene hemL (Caur_2598), UniProt A9WIS7, EC 5.4.3.8
  (S)-4-amino-5-oxopentanoate = 5-aminolevulinate [RHEA:14265]
  Cofactors: pyridoxal 5'-phosphate
  Location: Cytoplasm
  Evidence for the pathway: by sequence model

Sub-pathway: coproporphyrinogen-III from 5-aminolevulinate
Step 4 of 4: Uroporphyrinogen decarboxylase, gene hemE (Caur_2597), UniProt A9WIS6, EC 4.1.1.37
  uroporphyrinogen III + 4 H(+) = coproporphyrinogen III + 4 CO2 [RHEA:19865]
  Location: Cytoplasm
  Function: Catalyzes the decarboxylation of four acetate groups of uroporphyrinogen-III to yield coproporphyrinogen-III.
  Evidence for the pathway: by sequence model

Pathway: protoporphyrin-IX biosynthesis (porphyrin-containing compound metabolism) in Chloroflexus aurantiacus (strain ATCC 29366 / DSM 635 / J-10-fl).
